ALAS2: innate immunity interactions
Curated in InnateDB. Organism: Homo sapiens.

ALAS2 interacts with BANP (physical association). two hybrid, PMID 25416956
ELANE interacts with ALAS2 (physical association). two hybrid, PMID 19506020